scytalone biosynthetic gene cluster (FunBGCs FBGC00237)

Organism: Pestalotiopsis fici W106-1
Core enzymes: NR-PKS

Genes, in cluster order
- PfmaD (PFICI_07100; ETS82098.1; 584 aa, +): laccase PfmaD
- PfmaE (PFICI_07101; ETS82099.1; 2155 aa, +): polyketide synthase PfmaE
- PfmaF (PFICI_07102; ETS82100.1; 456 aa, +): transcription factor PfmaF
- PfmaG (PFICI_07103; ETS82101.1; 277 aa, -): short-chain dehydrogenase/reductase PfmaG
- PfmaH (PFICI_07104; ETS82102.1; 958 aa, -): transcription factor PfmaH

References: PMID 28517364, doi:10.1111/mmi.13711